Organism: Coxiella burnetii (strain RSA 493 / Nine Mile phase I)

Member: Thymidylate synthase, gene thyA (CBU_1547), UniProt Q83BG2, EC 2.1.1.45
  dUMP + (6R)-5,10-methylene-5,6,7,8-tetrahydrofolate = 7,8-dihydrofolate + dTMP [RHEA:12104]
  Location: Cytoplasm
  Function: Catalyzes the reductive methylation of 2'-deoxyuridine-5'-monophosphate (dUMP) to 2'-deoxythymidine-5'-monophosphate (dTMP) while utilizing 5,10-methylenetetrahydrofolate (mTHF) as the methyl donor and reductant in the reaction, yielding dihydrofolate (DHF) as a by-product. This enzymatic reaction provides an intracellular de novo source of dTMP, an essential precursor for DNA biosynthesis.
  Evidence for the pathway: by sequence model

Pathway: dTTP biosynthesis (pyrimidine metabolism) in Coxiella burnetii (strain RSA 493 / Nine Mile phase I).
